Candidate Homo sapiens genes, from OCR of the figure and alias matching: TNF, TRIM14, NLRP3

Caption: TRIM14 plays an important role in cardiovascular disease and cervical spondylosis through PI3K/AKT, NF-κB signaling pathway and a variety of cytokines
Paper: Emerging discoveries on the role of TRIM14: from diseases to immune regulation. Xinhao Li, et al. Cell Death Discov. 2024;10(NA). PMC11668870, F3
Pathway figure: Emerging discoveries on the role of TRIM14: from diseases to immune regulation
